Pathway: lipoteichoic acid biosynthesis
Organism: Streptococcus pyogenes serotype M18 (strain MGAS8232)

Class: Cell wall biogenesis

Member: D-alanine--D-alanyl carrier protein ligase, gene dltA (spyM18_1324), UniProt Q8P0J9, EC 6.2.1.54
  holo-[D-alanyl-carrier protein] + D-alanine + ATP = D-alanyl-[D-alanyl-carrier protein] + AMP + diphosphate [RHEA:55132]
  Location: Cytoplasm
  Evidence for the pathway: by sequence model
Member: D-alanyl carrier protein, gene dltC (spyM18_1322), UniProt P63961
  Location: Cytoplasm
  Function: Carrier protein involved in the D-alanylation of lipoteichoic acid (LTA). The loading of thioester-linked D-alanine onto DltC is catalyzed by D-alanine--D-alanyl carrier protein ligase DltA. The DltC-carried D-alanyl group is further transferred to cell membrane phosphatidylglycerol (PG) by forming an ester bond, probably catalyzed by DltD. D-alanylation of LTA plays an important role in modulating the properties of the cell wall in Gram-positive bacteria, influencing the net charge of the cell wall.
  Evidence for the pathway: by sequence model
